Pathway figure: Metabolic pathways for carbohydrates, fatty acids and phenylalanine
Paper: Cotton fiber elongation network revealed by expression profiling of longer fiber lines introgressed with different Gossypium barbadense chromosome segments. Lei Fang, et al. BMC Genomics. 2014;15(1):838. PMC4190578, F5
Text mining of the figure suggests these Homo sapiens genes: PGD, FRK, UGDH, CAD

Caption: Metabolic pathways for carbohydrates, fatty acids and phenylalanine. All genes are selected based on CSIL-35431 at 10 DPA. Red text and line indicate upregulated DEGs, while blue text and line indicate downregulated DEGs. Blue shaded box indicates that the pathway was only upregulated or altered more significantly in CSIL-35431, and pink shaded box indicates that the pathway is altered more significantly in CSIL-31134. ACCase, acetyl-CoA carboxylase; ACP, acyl carrier protein; ACC, 1-aminocyclopropane-1-carboxylic acid; ACO, ACC oxidase; ACS, ACC synthase; AXS, UDP-D-xylose synthase; CAD, cinnamyl alcohol dehydrogenase; CESA, cellulose synthase; 4CL, 4-coumarate CoA ligase; FATB, fatty acyl-ACP thioesterases B; FRK, fructokinase; GAE, UDP-D-glucuronate 4- epimerase; GAP, glyceraldehyde-3-phosphate; GMD, GDP-mannose 4,6-dehydratase; KCS, 3-ketoacyl-CoA synthase; LACS, long-chain acyl-CoA synthetase; OMT, o-methyl transferase; PAL, phenylalanine ammonia lyase; PFK, phosphofructokinase; 6-PGD, 6-phosphogluconate dehydrogenase; PL, pectin lyase; PME, pectin methylesterase; PMI, mannose-6-phosphate isomerase; RHM, rhamnose synthase; SUS, sucrose synthase; UGDH, UDP-glucose 6-dehydrogenase; UGP, UDP-glucose pyrophosphorylase; UXE, UDP-arabinose 4-epimerase; UXS, UDP-glucuronate decarboxylase; VLCFA, very long-chain fatty acid; XTH, xyloglucan endotransglucosylase.
